hiv-1 nef: negative effector of fas and tnf

Organism: Homo sapiens
Source: BioCarta (as imported by the Pathway Interaction Database) hivnefpathway2

Outcomes:
- protein ubiquitination: activated by: IKK-alpha (CHUK) {active}
- degradation: activated by: Caspase 7 (active) (CASP7)
- degradation: activated by: Caspase 3 (active) (CASP3)
- degradation: activated by: Caspase 6 (active) (CASP6)

Steps (the source gives no order; links and order are inferred where one step's product is used by another):

Reaction 1: Complex assembly
Equation: FAS/FADD/DAXX/ASK1/Caspase 8/Caspase 8 + FAS L (FASLG) [extracellular region] => FAS/FADD/DAXX/ASK1/Caspase 8/Caspase 8/FAS L
Where:
  FAS/FADD/DAXX/ASK1/Caspase 8/Caspase 8 = complex of ASK1 (MAP3K5), DAXX, FADD, FAS, 2 Caspase 8 (CASP8)
  FAS/FADD/DAXX/ASK1/Caspase 8/Caspase 8/FAS L = complex of ASK1 (MAP3K5), DAXX, FADD, FAS L (FASLG), FAS, 2 Caspase 8 (CASP8)
Leads to: step 13, step 2, step 8, step 12

Reaction 2
Equation: BID => BID
Catalysed by: FAS/FADD/DAXX/ASK1/Caspase 8/Caspase 8/FAS L
Leads to: step 3

Reaction 3: Transport
Equation: cytochrome C (CYCS) => cytochrome C (CYCS) [cytoplasm]
Catalysed by: BID
Leads to: step 4

Reaction 4
Equation: Apaf-1/Caspase 9 => Apaf-1/Caspase 9 {active}
Catalysed by: cytochrome C (CYCS) [cytoplasm]
Where:
  Apaf-1/Caspase 9 = complex of Caspase 9 (CASP9), Apaf-1 (APAF1)
  Apaf-1/Caspase 9 {active} = complex of Caspase 9 (CASP9), Apaf-1 (APAF1)
Leads to: step 5, step 6, step 7

Reaction 5
Equation: Caspase 6 (CASP6) => Caspase 6 (active) (CASP6)
Catalysed by: Apaf-1/Caspase 9 {active}
Leads to: degradation

Reaction 6
Equation: Caspase 7 (CASP7) => Caspase 7 (active) (CASP7)
Catalysed by: Apaf-1/Caspase 9 {active}
Leads to: degradation

Reaction 7
Equation: Caspase 3 (CASP3) => Caspase 3 (active) (CASP3)
Catalysed by: Apaf-1/Caspase 9 {active}
Leads to: degradation

Reaction 8
Equation: Caspase 8/Caspase 8/Caspase 8/Caspase 8 => Caspase 8/Caspase 8/Caspase 8/Caspase 8 {active}
Catalysed by: FAS/FADD/DAXX/ASK1/Caspase 8/Caspase 8/FAS L
Inhibited by: I-FLICE (CFLAR)
Where:
  Caspase 8/Caspase 8/Caspase 8/Caspase 8 = complex of 4 Caspase 8 (CASP8)
  Caspase 8/Caspase 8/Caspase 8/Caspase 8 {active} = complex of 4 Caspase 8 (CASP8)
Leads to: step 9, step 10, step 11

Reaction 9
Equation: Caspase 3 (CASP3) => Caspase 3 (active) (CASP3)
Catalysed by: Caspase 8/Caspase 8/Caspase 8/Caspase 8 {active}
Leads to: degradation

Reaction 10
Equation: Caspase 6 (CASP6) => Caspase 6 (active) (CASP6)
Catalysed by: Caspase 8/Caspase 8/Caspase 8/Caspase 8 {active}
Leads to: degradation

Reaction 11
Equation: Caspase 7 (CASP7) => Caspase 7 (active) (CASP7)
Catalysed by: Caspase 8/Caspase 8/Caspase 8/Caspase 8 {active}
Leads to: degradation

Reaction 12
Equation: MKK7 (MAP2K7) => MKK7 (MAP2K7) {active}
Catalysed by: FAS/FADD/DAXX/ASK1/Caspase 8/Caspase 8/FAS L
Leads to: step 19

Reaction 13
Equation: FAS/FADD/DAXX/ASK1/Caspase 8/Caspase 8/FAS L => FAS/FADD/DAXX/ASK1/Caspase 8/Caspase 8/FAS L {inactive}
Catalysed by: HIV-1 NEF
Where:
  FAS/FADD/DAXX/ASK1/Caspase 8/Caspase 8/FAS L {inactive} = complex of ASK1 (MAP3K5), DAXX, FADD, FAS L (FASLG), FAS, 2 Caspase 8 (CASP8)

Reaction 14: Complex assembly
Equation: TNF-alpha [extracellular region] + TNF R/SODD => TNF/TNF R/SODD
Where:
  TNF R/SODD = complex of SODD (BAG4), TNF R
  TNF R = any of TNF receptor superfamily member 1A (TNFRSF1A)
  TNF/TNF R/SODD = complex of SODD (BAG4), TNF R, TNF-alpha
Leads to: step 15

Reaction 15: Complex assembly
Equation: cIAP (BIRC3) + ASK1 (MAP3K5) + RIP (RIPK1) + RAIDD (CRADD) + TRAF1 + TRADD + TNF/TNF R/SODD + FADD + Caspase 2 (CASP2) + TRAF2 => SODD (BAG4) + TNF R/Caspase 2/TNF/FADD/TRADD/RIP/cIAP/TRAF1/TRAF2/ASK1/RAIDD
Where:
  TNF R/Caspase 2/TNF/FADD/TRADD/RIP/cIAP/TRAF1/TRAF2/ASK1/RAIDD = complex of cIAP (BIRC3), TNF R, ASK1 (MAP3K5), TRADD, FADD, Caspase 2 (CASP2), RAIDD (CRADD), TNF-alpha, RIP (RIPK1), TRAF1, TRAF2
Leads to: step 16, step 21, step 18

Reaction 16
Equation: MAP3K14 => MAP3K14 {active}
Catalysed by: TNF R/Caspase 2/TNF/FADD/TRADD/RIP/cIAP/TRAF1/TRAF2/ASK1/RAIDD
Leads to: step 17

Reaction 17
Equation: IKK-alpha (CHUK) => IKK-alpha (CHUK) {active}
Catalysed by: MAP3K14 {active}
Leads to: protein ubiquitination

Reaction 18
Equation: MKK7 (MAP2K7) => MKK7 (MAP2K7) {active}
Catalysed by: TNF R/Caspase 2/TNF/FADD/TRADD/RIP/cIAP/TRAF1/TRAF2/ASK1/RAIDD
Leads to: step 19

Reaction 19
Equation: JNK (MAPK8) => JNK (MAPK8) {active}
Location: cytoplasm
Catalysed by: MKK7 (MAP2K7) {active}
Leads to: step 20

Reaction 20
Equation: BCL-2 (BCL2) => BCL-2 (BCL2) {inactive}
Catalysed by: JNK (MAPK8) {active} [cytoplasm]

Reaction 21
Equation: TNF R/Caspase 2/TNF/FADD/TRADD/RIP/cIAP/TRAF1/TRAF2/ASK1/RAIDD => TNF R/Caspase 2/TNF/FADD/TRADD/RIP/cIAP/TRAF1/TRAF2/ASK1/RAIDD {inactive}
Catalysed by: HIV-1 NEF
Where:
  TNF R/Caspase 2/TNF/FADD/TRADD/RIP/cIAP/TRAF1/TRAF2/ASK1/RAIDD {inactive} = complex of cIAP (BIRC3), TNF R, ASK1 (MAP3K5), TRADD, FADD, Caspase 2 (CASP2), RAIDD (CRADD), TNF-alpha, RIP (RIPK1), TRAF1, TRAF2

Reaction 22: Gene expression
Product: IAP
Activated by: NF-kappa-B {form 2} [nucleus]
Where:
  IAP = any of cIAP1 (BIRC2), baculoviral IAP repeat-containing 4, cIAP (BIRC3)
  NF-kappa-B {form 2} = complex of p50, RELA
Leads to: step 23, step 24, step 25, step 26

Reaction 23
Equation: Apaf-1/Caspase 9 => Apaf-1/Caspase 9 {inactive}
Catalysed by: IAP
Where:
  Apaf-1/Caspase 9 {inactive} = complex of Caspase 9 (CASP9), Apaf-1 (APAF1)

Reaction 24
Equation: Caspase 7 (CASP7) => Caspase 7 (active) (CASP7) {inactive}
Catalysed by: IAP

Reaction 25
Equation: Caspase 6 (CASP6) => Caspase 6 (active) (CASP6) {inactive}
Catalysed by: IAP

Reaction 26
Equation: Caspase 3 (CASP3) => Caspase 3 (active) (CASP3) {inactive}
Catalysed by: IAP

Genes (31): APAF1, BAG4, BCL2, BID, BIRC2, BIRC3, CASP2, CASP3, CASP6, CASP7, CASP8, CASP9, CFLAR, CHUK, CRADD, CYCS, DAXX, FADD, FAS, FASLG, MAP2K7, MAP3K14, MAP3K5, MAPK8, RELA, RIPK1, TNF, TNFRSF1A, TRADD, TRAF1, TRAF2